cinnamate and 3-hydroxycinnamate degradation to 2-hydroxypentadienoate

Organism: Escherichia coli K-12 MG1655
Source: EcoCyc 27.1

Identifier: PWY-6690
Pathway class: Phenolic Compounds Degradation
Linked pathways: (2Z)-2-hydroxypenta-2,4-dienoate -> 2-hydroxypenta-2,4-dienoate degradation; 2-oxopent-4-enoate -> 2-hydroxypenta-2,4-dienoate degradation
Evidence: experimental
References: PMID 9603882, 11729263

Summary:
General Background

Phenylpropanoid compounds are abundant in natural environments where they can originate from putrefaction of proteins in soil or as breakdown products of plant materials such as lignin, various oils, and resins. Microbial catabolism of phenylpropanoids plays an important role in the natural degradation of these compounds (in [PMID 9603882]). 

The degradation of the phenylpropanoids trans-cinnamate, 3-phenylpropionate (3-phenylpropanoate) and their hydroxylated derivatives has been reported in several members of the Proteobacteria and Actinobacteria [PMID 5881653, 3777934, 4348920, 9324265] including Escherichia coli K-12 and other strains of E. coli [PMID 6345502]. In E. coli K-12 this pathway is one of only two aromatic-ring-cleavage pathways that are found in the organism. The other aromatic-ring-cleavage pathway is phenylacetate degradation I (aerobic). 

About This Pathway

The mhp and hca encoded enzymes of the pathway shown here can metabolize both trans-cinnamate and its hydroxylated derivatives, and 3-phenylpropionate and its hydroxylated derivatives (as shown in pathway 3-phenylpropanoate and 3-(3-hydroxyphenyl)propanoate degradation to 2-hydroxypentadienoate). In these pathways 2,3-dihydroxy-trans-cinnamate and 3-(2,3-dihydroxyphenyl)propionate undergo ring cleavage by the meta-cleaving dioxygenase MhpB [PMID 9603882].

This pathway ultimately yields fumarate and 2-oxopent-4-enoate, which is further degraded to pyruvate and acetyl-CoA as described in the linked pathway 2-hydroxypenta-2,4-dienoate degradation. This pathway, including the portion that is described in 2-hydroxypenta-2,4-dienoate degradation, has eight steps, making it one of the longest catabolic sequences known in E. coli [PMID 3531186, 8399388, 9098055].

E. coli K-12 can grow on 3-phenylpropionate, 3-(3-hydroxyphenyl)propionate, or 3-hydroxy-trans-cinnamate as sole source of carbon and energy. It cannot grow on trans-cinnamate for unknown reasons, although whole cells can readily oxidize this compound after growth with 3-phenylpropionate [PMID 6345502, 9603882].

The fact that E. coli can degrade aromatic acids suggests a wider natural distribution for E. coli than the anaerobic environment of the animal gut [PMID 6345502]. As a facultative anaerobe, E. coli must be able to survive and grow in habitats such as soil, water and food, during interhost transfer.

Review: [PMID 11729263]

Steps:
1. trans-cinnamate + NADH + oxygen + H+ => (2E)-3-(5,6-dihydroxycyclohexa-1,3-dien-1-yl)prop-2-enoate + NAD+ (EC 1.14.12.19; RXN-12072)
   enzyme: cinnamate dioxygenase, encoded by hcaE (b2538) + hcaF (b2539) + hcaD (b2542) + hcaC (b2540); evidence: experimental, PMID 9603882
2. (2E)-3-(5,6-dihydroxycyclohexa-1,3-dien-1-yl)prop-2-enoate + NAD+ => 2,3-dihydroxy-trans-cinnamate + NADH + H+ (EC 1.3.1.87; RXN-12071)
   enzyme: cis-3-(2-carboxyethenyl)-3,5-cyclohexadiene-1,2-diol dehydrogenase, encoded by hcaB (b2541); evidence: experimental, PMID 9603882
3. 3-hydroxy-trans-cinnamate + oxygen + NADH + H+ => 2,3-dihydroxy-trans-cinnamate + H2O + NAD+ (EC 1.14.13.127; RXN-10040)
   enzyme: 3-hydroxy-trans-cinnamate hydroxylase, encoded by mhpA (b0347); evidence: experimental, PMID 9603882. Note: Purified MhpA has very low activity with 3-hydroxycinnamate [PMID 31811039].
4. 2,3-dihydroxy-trans-cinnamate + oxygen => (2Z,4E,7E)-2-hydroxy-6-oxonona-2,4,7-triene-1,9-dioate + H+ (EC 1.13.11.16; RXN-12073)
   enzyme: 2,3-dihydroxycinnamate dioxygenase, encoded by mhpB (b0348); Km 2,3-dihydroxy-trans-cinnamate 36 µM; evidence: experimental, PMID 9603882, 8752345
   follows step 2
5. (2Z,4E,7E)-2-hydroxy-6-oxonona-2,4,7-triene-1,9-dioate + H2O => (2Z)-2-hydroxypenta-2,4-dienoate + fumarate + H+ (EC 3.7.1.14; RXN-12070)
   enzyme: 2-hydroxy-6-oxononatrienedioate hydrolase, encoded by mhpC (b0349); Km (2Z,4E,7E)-2-hydroxy-6-oxonona-2,4,7-triene-1,9-dioate 2.9 µM; kcat (2Z,4E,7E)-2-hydroxy-6-oxonona-2,4,7-triene-1,9-dioate 1.1 /s; evidence: experimental, PMID 9603882, 9315862

Genes (8): hcaE, hcaF, hcaD, hcaC, hcaB, mhpA, mhpB, mhpC
